A compound

[Properties]
  Formula: C6H12O4
  Exact mass: 148.0736
  Mol weight: 148.1571

[Classification]
  Compounds with biological roles > Carbohydrates > Monosaccharides > Deoxy sugars

Name of this compound: Abequose
KEGG compound C06471
Also called: 3,6-Dideoxy-D-galactose; 3,6-Dideoxy-D-xylo-hexose; 3-Deoxy-D-fucose

[Cross-references]
  CAS: 56816-60-5
  PubChem: 8703
  ChEBI: 27778
  PDB-CCD: ABE[PDBj]
  3DMET: B05204
  NIKKAJI: J12.183E
